One subsystem of Published model iPP668, a genome-scale metabolic model of an organism that the file does not name: 8 reactions.
The model file names no subsystems; reactions are grouped by the subsystem or pathway that their identifiers have in BiGG, VMH, KEGG or MetaCyc, so a group may be only a fragment of its pathway.

1. 6 phospho D glucono 1 5 lactone endoplasmic reticular transport via diffusion
   6pgl [cytoplasm] ⇌ 6pgl [endoplasmic reticulum]

2. Ergosterol endoplasmic reticular transport
   ergst [endoplasmic reticulum] ⇌ ergst [cytoplasm]

3. Ergosta 5 6 22 24  28  tetraen 3beta ol endoplamic reticular transport
   ergtetrol [cytoplasm] ⇌ ergtetrol [endoplasmic reticulum]

4. Glucose 6 phosphate endoplasmic reticular transport via diffusion
   g6p [cytoplasm] ⇌ g6p [endoplasmic reticulum]

5. H2O endoplasmic reticulum transport
   h2o [cytoplasm] ⇌ h2o [endoplasmic reticulum]

6. O2  transport  endoplasmic reticulum
   o2 [cytoplasm] ⇌ o2 [endoplasmic reticulum]

7. Squalene 2 3 epoxide endoplamic reticular transport
   Ssq23epx [endoplasmic reticulum] ⇌ Ssq23epx [cytoplasm]

8. Squalene endoplamic reticular transport
   sql [cytoplasm] ⇌ sql [endoplasmic reticulum]

Subsystem: Transport, Endoplasmic Reticular